Curated chemical-gene interactions, Comparative Toxicogenomics Database
Organism: Caenorhabditis elegans

Interactions in context:
- [benz(a)anthracene co-treated with benzo(b)fluoranthene co-treated with benzo(k)fluoranthene co-treated with Benzo(a)pyrene co-treated with indeno(1,2,3-cd)pyrene co-treated with 1,12-benzoperylene co-treated with the compound] results in decreased expression of AMA-1 mRNA (PMID 21381052)
- [benz(a)anthracene co-treated with benzo(b)fluoranthene co-treated with benzo(k)fluoranthene co-treated with Benzo(a)pyrene co-treated with indeno(1,2,3-cd)pyrene co-treated with 1,12-benzoperylene co-treated with the compound] results in decreased expression of HSP-90 mRNA (PMID 21381052)
- [benz(a)anthracene co-treated with benzo(b)fluoranthene co-treated with benzo(k)fluoranthene co-treated with Benzo(a)pyrene co-treated with indeno(1,2,3-cd)pyrene co-treated with 1,12-benzoperylene co-treated with the compound] results in decreased expression of VIT-5 mRNA (PMID 21381052)

Compound: 1,2,5,6-dibenzanthracene (MeSH C026486)
